Organism: Arabidopsis thaliana
Source: AraCyc PMN 17

Reaction steps:
1. L-tryptophan + dioxygen + a reduced [NADPH-hemoprotein reductase] => N2-hydroxy-L-tryptophan + an oxidized [NADPH-hemoprotein reductase] + H2O + H+
   enzyme: L-tryptophan N-monooxygenase, encoded by CYP79B2 (AT4G39950.1)
2. N2-hydroxy-L-tryptophan + dioxygen + a reduced [NADPH-hemoprotein reductase] => N2,N2-dihydroxy-L-tryptophan + an oxidized [NADPH-hemoprotein reductase] + H2O
   enzyme: N-hydroxy-L-tryptophan monooxygenase, encoded by CYP79B2 (AT4G39950.1)
3. H+ + N2,N2-dihydroxy-L-tryptophan => (E)-(indol-3-yl)acetaldehyde oxime + CO2 + H2O (spontaneous)
   enzyme: N,N-dihydroxy-L-tryptophan decarboxylase, encoded by CYP79B2 (AT4G39950.1)
4. (E)-(indol-3-yl)acetaldehyde oxime <=> (Z)-indol-3-ylacetaldoxime
   no enzyme is linked to this step in the database
5. (Z)-indol-3-ylacetaldoxime => (indol-3-yl)acetonitrile + H2O
   no enzyme is linked to this step in the database
6. (indol-3-yl)acetonitrile + dioxygen + a reduced [NADPH-hemoprotein reductase] => 2-hydroxy-2-(1H-indol-3-yl)acetonitrile + H2O + an oxidized [NADPH-hemoprotein reductase]
   no enzyme is linked to this step in the database
7. 2-hydroxy-2-(1H-indol-3-yl)acetonitrile + dioxygen => indole-3-carbonyl nitrile + hydrogen peroxide (EC 1.1.3)
   enzyme: enzyme, encoded by AT1G26410, AT1G26400, AT4G20800, AT1G26420, AT1G26390
   enzyme: 2-hydroxy-2-(1H-indol-3-yl)acetonitrile oxidase, encoded by AT1G26380; evidence: PMID 26352477. Note: The FOX1 gene encodes a flavin-dependent oxidoreductase similar to the berberine-bridge forming enzymes (see for example EC 1.21.3.3, reticuline oxidase). The gene highly coexpressed with CYP71A12, and was thus a candidate for being involved in formation of 4-hydroxyindole-3-carbonyl nitrile and its derivatives [PMID 26352477]. A homozygous T-DNA insertion line for the gene showed 3- to 5-fold reduction in levels of indole-3-carbonyl nitrile and its metabolites. The mutant accumulated indole-3-carboxaldehyde, the expected hydrolysis product of the indole-3-cyanohydrin intermediate. Expression of the CYP71A12 gene along with FOX1 in yeast microsomes was sufficient to catalyze the conversion of (E)-(indol-3-yl)acetaldehyde oxime to indole-3-carbonyl nitrile [PMID 26352477]. In addition, the mutant accumulated assorted indole cyanogenic glycosides not previously observed in plants. Thus, disruption of the indole-3-carbonyl nitrile pathway at the FOX1-catalyzed step leads to capture of some portion of the cyanohydrin intermediate by non-specific glycosyltransferases, paralleling dhurrin biosynthesis [PMID 26352477].
8. indole-3-carbonyl nitrile + a reduced [NADPH-hemoprotein reductase] + dioxygen => 4-hydroxyindole-3-carbonyl nitrile + an oxidized [NADPH-hemoprotein reductase] + H2O (EC 1.14.14.165)
   enzyme: indole-3-carbonyl nitrile 4-hydroxylase, encoded by AT4G31970; evidence: PMID 18291319, 26352477. Note: The CYP82C2 gene of Arabidopsis thaliana, which encodes a cytochrome P-450 enzyme, is highly expressed under a variety of pathogen treatment conditions. One of the enzyme's activities was found to be the hydroxylation of xanthotoxin to 5-hydroxyxanthotoxin [PMID 18291319]. Xanthotoxin is a therapeutic furanocoumarin, or psoralen, that is primarily found in plants belonging to the Apiaceae and Rutaceae families. The product, 5-hydroxyxanthotoxin, is glycosylated in plants at the newly introduced hydroxyl group|. The related Arabidopsis cytochrome P-P450 CYP82C4 is also able to catalyze this activity [PMID 18291319]. A second activity is the 4-hydroxylation of indole-3-carbonyl nitrile to form 4-hydroxyindole-3-carbonyl nitrile [PMID 26352477]. The α-ketonitrile of these compounds is susceptible to nucleophilic attack, resulting in the displacement of a cyanide ion.

Genes (8): CYP79B2, AT1G26410, AT1G26400, AT4G20800, AT1G26420, AT1G26390, AT1G26380, CYP82C2

Pathway name: 4-hydroxyindole-3-carbonyl nitrile biosynthesis

Identifier: PWY-8024
Pathway class: Nitrogen-Containing Secondary Compound Biosynthesis
References: PMID 26352477, 25953104

Summary:
Indole-3-carbonyl nitrile (ICN) is a novel secondary metabolite observed in Arabidopsis thaliana. The compound contains a highly reactive α-ketonitrile moiety that has not been found in any plant natural product previously [PMID 26352477]. The α-ketonitrile is susceptible to nucleophilic attack, leading to the displacement of a cyanide ion, a common defense mechanism in cyanogenic plants. ICN is formed from L-tryptophan by the action of two cytochrome P-450 enzymes encoded by the CYP79B2 and CYP71A12 genes and a hydrogen peroxide-producing oxidoreductase encoded by the FOX1 gene. The early steps in its biosynthesis is identical to those of camalexin biosynthesis. However, CYP71A12 differs from CYP71A13, which participates in camalexin biosynthesis, by stopping catalysis when 2-hydroxy-2-(1H-indol-3-yl)acetonitrile is formed [PMID 26352477]. CYP71A13 appears to catalyze an additional dehydration reaction, forming dehydro(indole-3-yl)acetonitrile [PMID 25953104]. ICN is hydroxylated by another cytochrome P-450, CYP82C2, to form 4-hydroxyindole-3-carbonyl nitrile. This compound is presumably converted in vivo to form thiazolated compounds. However, the later part of the pathway has not been described yet [PMID 26352477].
